Drug: Flunarizine (INN)
KEGG drug D07971
Also called: Sibelium (TN)

Properties:
  Formula: C26H26F2N2
  Exact mass: 404.2064
  Mol weight: 404.49

Efficacy:
  Antivertigo, Vasodilator, Calcium antagonist

Targets:
  CACNA1-T

Pathways of the targets:
  Calcium signaling pathway (hsa04020)

Metabolism:
  Enzyme: CYP2D6

Class:
  Cardiovascular agent
  DG01575  Calcium channel blocker
  DG01573  Calcium channel T type blocker
  Metabolizing enzyme substrate
  DG01644  CYP2D6 substrate

Classification:
  Anatomical Therapeutic Chemical (ATC) classification > N NERVOUS SYSTEM > N07 OTHER NERVOUS SYSTEM DRUGS > N07C ANTIVERTIGO PREPARATIONS > N07CA Antivertigo preparations > N07CA03 Flunarizine
  Drug groups > Cardiovascular agent > DG01575  Calcium channel blocker > DG01573  Calcium channel T type blocker > DG01006  Flunarizine
  Drug groups > Metabolizing enzyme substrate > DG01644  CYP2D6 substrate > DG01006  Flunarizine
  Target-based classification of drugs > Ion channels > Voltage-gated ion channels > Calcium channels > CACNA1-T
  Drug metabolizing enzymes and transporters [br08309.html] > Drug metabolizing enzymes

Comment:
  ATC code: N07CA03
  Chemical structure group: DG01006

Cross-references:
  CAS: 52468-60-7
  PubChem: 96024666
  LigandBox: D07971
  J-GLOBAL: J9.934A
